preandiloid B (cpd32388) in ModelSEED biochemistry

formula C25H32O5, charge 0, mass 412.525; SMILES CC1=C2O[C@@]3(C)CC[C@H]4C(C)(C)C(=O)CC[C@]4(C)[C@@H]3C[C@]2(C)C2=C(C(=O)OC2)C1=O; InChIKey CALHDWXNCZWYDF-UVHKRSBMSA-N

MetaCyc CPD-17334

Formed in:
- Acceptor + preandiloid A <=> Donor-H2 + preandiloid B (rxn42750)
Consumed in:
- Acceptor + preandiloid B <=> Donor-H2 + preandiloid C (rxn45055)